Text mining of the figure suggests these Homo sapiens genes: PPOX

Caption: The isoprenoid biosynthetic pathway in E. coli (via deoxyxylulose phosphate (DXP) pathway) and in archaea (via mevalonate pathway) for ether lipid biosynthesis. Indicated genes were cloned and expressed in E. coli TOP10.
Paper: Reconstruction of the Archaeal Isoprenoid Ether Lipid Biosynthesis Pathway in Escherichia coli Through Digeranylgeranylglyceryl Phosphate. Denton Lai, et al. Metab Eng. ;11(3):184-191. PMC2726270, F1
Pathway figure: The isoprenoid biosynthetic pathway in E
